# cell cycle serine/threonine-protein kinase CDC5/MSD2
KEGG ortholog K06660
Symbol: CDC5
EC: 2.7.11.21

Pathways
  Cell cycle - yeast (map04111)
  Meiosis - yeast (map04113)

Functional classification
  Enzymes > 2. Transferases > 2.7  Transferring phosphorus-containing groups > 2.7.11  Protein-serine/threonine kinases > 2.7.11.21  polo kinase

Genes in model organisms
  Saccharomyces cerevisiae (budding yeast): CDC5
  Schizosaccharomyces pombe (fission yeast): plo1

References
  Yoshida S and Toh-e A. Budding yeast Cdc5 phosphorylates Net1 and assists Cdc14 release from the nucleolus. Biochem Biophys Res Commun 294:687-91 (2002) doi:10.1016/S0006-291X(02)00544-2
